Reaction: ATP + Taurine + (R)-Pantoate <-> Diphosphate + AMP + Pantoyltaurine (SABIO-RK)

Mycobacterium tuberculosis: pantoate---beta-alanine ligase (EC 6.3.2.1), panC (P9WIL5). Source: Steady-State and Pre-Steady-State Kinetic Analysis of Mycobacterium tuberculosis Pantothenate Synthetase (PMID 11669627).
  - Taurine + ATP + (R)-Pantoate => Pantoyltaurine + Diphosphate + AMP; rate law Ping Pong Bi Bi; recombinant; pH 7.8, 25 °C; kcat 0.19 ± 0.04 s^-1, concentration(ATP) 0.01 M, Km(Taurine) 0.103 ± 0.039 M, kcat/Km(Taurine) 1.85 M^-1 s^-1, concentration((R)-Pantoate) 0.005 M